Muconolactone (cpd02536) in ModelSEED biochemistry

formula C6H5O4, charge -1, mass 141.0; SMILES O=C([O-])CC1C=CC(=O)O1; InChIKey HPEKPJGPWNSAAV-UHFFFAOYSA-M

Synonyms: (+)-4-hydroxy-4-carboxymethylisocrotonolactone; (S)-5-oxo-2,5-dihydrofuran-2-acetate; 2,5-Dihydro-5-oxofuran-2-acetate; 2,5-dihydro-5-oxofuran-2-acetate; 2-Oxo-2,5-dihydrofuran-5-acetate; 2-oxo-2,5-dihydrofuran-5-acetate; 4-Carboxymethyl-4-hydroxyisocrotonolactone; 4-carboxymethyl-4-hydroxyisocrotonolactone

KEGG C04105; MetaCyc CPD-741; BiGG mucl

Consumed in:
- Muconolactone <=> H+ + cis,cis-Muconate (rxn02782, EC 5.5.1.1)
- Muconolactone => H+ + 3-oxoadipate-enol-lactone (rxn02971, EC 5.3.3.4)